2,4,6-trimethyl-N-(meta-3-trifluoromethylphenyl)benzenesulfonamide
Homo sapiens, Comparative Toxicogenomics Database, MeSH C473783

2,4,6-trimethyl-N-(meta-3-trifluoromethylphenyl)benzenesulfonamide results in increased expression of mRNA:
- PROM1 (PMID 30421542)

2,4,6-trimethyl-N-(meta-3-trifluoromethylphenyl)benzenesulfonamide results in increased expression of protein:
- PROM1 (PMID 30421542)

Interactions in context:
- 2,4,6-trimethyl-N-(meta-3-trifluoromethylphenyl)benzenesulfonamide affects the reaction [Melatonin results in decreased expression of PROM1 protein] (PMID 30421542)
- 2,4,6-trimethyl-N-(meta-3-trifluoromethylphenyl)benzenesulfonamide inhibits the reaction [Melatonin results in decreased expression of PROM1 mRNA] (PMID 30421542)

Effects on cell and tissue processes:
- 2,4,6-trimethyl-N-(meta-3-trifluoromethylphenyl)benzenesulfonamide inhibits the reaction [Melatonin results in decreased stem cell fate specification], in A549 Cells (PMID 30421542)
